Organism: Mus musculus
Source: MouseCyc (gene list; steps from MetaCyc)

Reactions in order:
1. L-homocysteine + L-serine <=> H2O + L-cystathionine (EC 4.2.1.22)
2. L-cystathionine + H2O => L-cysteine + 2-oxobutanoate + ammonium (EC 4.4.1.1)

Genes (2): Cbs, Cth

The pathway described above is: cysteine biosynthesis/homocysteine degradation

Identifier: HOMOCYSDEGR-PWY
Synonyms: L-homocysteine degradation
Pathway class: L-cysteine Biosynthesis; L-homocysteine Degradation
Part of: superpathway of L-methionine salvage and degradation; superpathway of L-cysteine biosynthesis (mammalian)
Linked pathways: L-serine -> L-serine biosynthesis I
Expected taxonomic range: Metazoa; Archaea; Bacteria
